# FOXI1 (forkhead box I1)

Organism: Homo sapiens
Source: TRRUST v2
Content: regulatory links found by sentence-based text mining and checked by hand

Repressed targets (1):
- CFTR (CF transmembrane conductance regulator): PMID 20972246

Targets, direction not stated (1):
- SLC26A4 (solute carrier family 26 member 4): PMID 19648736
